Pathway: chorismate biosynthesis
Organism: Streptococcus pneumoniae (strain 70585)

Class: Metabolic intermediate biosynthesis

Sub-pathway: chorismate from D-erythrose 4-phosphate and phosphoenolpyruvate
Step 2 of 7: 3-dehydroquinate synthase, gene aroB (SP70585_1414), UniProt C1C7X6, EC 4.2.3.4
  7-phospho-2-dehydro-3-deoxy-D-arabino-heptonate = 3-dehydroquinate + phosphate [RHEA:21968]
  Cofactors: Co(2+), Zn(2+), NAD(+)
  Location: Cytoplasm
  Evidence for the pathway: by sequence model
Step 3 of 7: 3-dehydroquinate dehydratase, gene aroD (SP70585_1416), UniProt C1C7X8, EC 4.2.1.10
  3-dehydroquinate = 3-dehydroshikimate + H2O [RHEA:21096]
  Function: Involved in the third step of the chorismate pathway, which leads to the biosynthesis of aromatic amino acids. Catalyzes the cis-dehydration of 3-dehydroquinate (DHQ) and introduces the first double bond of the aromatic ring to yield 3-dehydroshikimate.
  Evidence for the pathway: by sequence model
Step 4 of 7: Shikimate dehydrogenase (NADP(+)), gene aroE (SP70585_1415), UniProt C1C7X7, EC 1.1.1.25
  shikimate + NADP(+) = 3-dehydroshikimate + NADPH + H(+) [RHEA:17737]
  Function: Involved in the biosynthesis of the chorismate, which leads to the biosynthesis of aromatic amino acids. Catalyzes the reversible NADPH linked reduction of 3-dehydroshikimate (DHSA) to yield shikimate (SA).
  Evidence for the pathway: by sequence model
Step 6 of 7: 3-phosphoshikimate 1-carboxyvinyltransferase, gene aroA (SP70585_1410), UniProt C1C7X2, EC 2.5.1.19
  3-phosphoshikimate + phosphoenolpyruvate => 5-O-(1-carboxyvinyl)-3-phosphoshikimate + phosphate [RHEA:21256]
  Location: Cytoplasm
  Evidence for the pathway: by sequence model
Step 7 of 7: Chorismate synthase, gene aroC (SP70585_1413), UniProt C1C7X5, EC 4.2.3.5
  5-O-(1-carboxyvinyl)-3-phosphoshikimate = chorismate + phosphate [RHEA:21020]
  Cofactors: FMNH2
  Evidence for the pathway: by sequence model
